MTM1: pathway-derived functional interactions
Reactome functional interaction network. Organism: Homo sapiens.

MTM1 is functionally linked, without direction, to [same complex, shared input] MTMR12.